Organism: Homo sapiens

Regulation collected from pathway and interaction resources:
1. CTCF (Transcriptional repressor CTCF) induces transcription of [this gene product] [DoRothEA-A, ORegAnno, PAZAR, DoRothEA confidence A; PMID 22951020]
2. Transcription factors without a cited paper, each regulates transcription of [this gene product]: STAT1 [KEGG, PAZAR, DoRothEA confidence A]
3. Small molecules without a cited paper, each acts on [this gene product]: 2187, 2733526, 3902 [CancerDrugsDB]

Intercellular roles and location: intracellular

Target: ZNF613
Identifier: Q6PF04
Protein name: Zinc finger protein 613